Organism: Homo sapiens

Regulation collected from pathway and interaction resources:
- FOXP3 (Forkhead box protein P3) regulates transcription of [this gene product] [HTRIdb; PMID 20554955]

Target: NSUN5P1
Identifier: Q3KNT7
Protein name: Putative NOL1/NOP2/Sun domain family member 5B